Organism: Oryza sativa

Steps in order:

1. Proline dehydrogenase
Reaction: FAD + L-Pro → FADH2 + 1PYR-5COOH
Takes place in: mitochondrial matrix
Catalysed by: Proline dehydrogenase (Os10g0550900), proline dehydrogenase activity (EC 1.5.5.2)
EC 1.5.99.8 for the enzyme proline dehydrogenase has been transferred by the Enzyme Commission. It is now listed as 1.5.5.2
Where:
  L-Pro = L-proline zwitterion
  1PYR-5COOH = (S)-1-pyrroline-5-carboxylate
Next: step 2
Leads on, in another pathway, to: L-glutamate gamma-semialdehyde->H2O+pyrroline 5-carboxylate; pyrroline 5-carboxylate + H2O + H+> L-glutamate gamma-semialdehyde

2. 1-pyrroline-5-carboxylate dehydrogenase
Reaction: H2O + 1PYR-5COOH [mitochondrial matrix] + NAD+ [mitochondrial matrix] → NADH [mitochondrial matrix] + L-Glu [mitochondrial matrix]
Catalysed by: Aldehyde dehydrogenase [mitochondrial matrix], L-glutamate gamma-semialdehyde dehydrogenase (NAD+) activity (EC 1.2.1.88)
EC 1.5.1.12 for the enzyme 1-pyrroline-5-carboxylate dehydrogenase has been transferred by the Enzyme Commission. It is now listed as 1.2.1.88
Where:
  L-Glu = L-glutamate(1-)
  Aldehyde dehydrogenase = any of Aldehyde dehydrogenase (Os09g0440300), Aldehyde dehydrogenase (Aldh2b), Aldehyde dehydrogenase (Aldh2a), Succinate-semialdehyde dehydrogenase (ALDH5F1)
Follows, from another pathway: L-glutamate gamma-semialdehyde->H2O+pyrroline 5-carboxylate

Genes (5): ALDH5F1, Aldh2a, Aldh2b, Os09g0440300, Os10g0550900

These steps make up the pathway: Proline degradation
Plant Reactome R-OSA-1119337; GO: L-proline catabolic process (GO:0006562)

Parent pathway: Amino acid catabolism

High concentrations of proline in the cell increase reactive oxygen species (ROS) formation in the mitochondrion. Proline catabolism is repressed under osmotic stress but once the stress is withdrawn, proline is oxidized to δ1-pyrroline-5-carboxylic acid (P5C) by proline dehydrogenase (PDH; EC 1.5.99.8), also known as proline oxidase, the first enzyme in the proline degradation pathway. P5C is then converted back to glutamate by the enzyme P5C dehydrogenase (P5CDH; 1.5.1.12) (Forlani et al., 1997). Thus, both PDH and P5CDH form two important enzymes in the degradation of proline to glutamate in higher organisms. During the recovery from stress, this short catabolic pathway provides energy, reducing power and precursors for nucleotide synthesis to allow the resumption of cell division (Hare and Cress, 1997).
Data source: RiceCyc
PMID: 9106509, 24001856, 26347750, 25599829, 11027709, 26300893, 12832071, 12609740, 25150410, 26258482, 26217357